MNXR108347: R03694

Reaction: L-threo-3-methylmalic acid = mesaconate + 2 H(+) + H2O
Mass and charge balanced.
Compounds:
- L-threo-3-methylmalic acid (MNXM12068; chebi:28456), C5H8O5, charge 0, SMILES C[C@H](C(=O)O)[C@H](O)C(=O)O
- mesaconate (MNXM1371057; chebi:36986), C5H4O4, charge -2, SMILES C/C(=C\C(=O)[O-])C(=O)[O-]
- H(+) (MNXM1; mnx:PROTON), H, charge 1, SMILES [H+]
- H2O (WATER; mnx:WATER), H2O, charge 0, SMILES [H]O[H]

The same reaction in each source database:
- KEGG R03694: Mesaconate + H2O <=> L-threo-3-Methylmalate
- ModelSEED rxn02623 (R03694): H2O + Mesaconate = L-threo-3-Methylmalate
